enabled by HFL1 Scer
GO-CAM causal activity model. Organism: Saccharomyces cerevisiae S288C.
Gene products: ATG8, HFL1

Activities:
1. activity of HFL1 [direct assay: PMID 34088313]
   occurs in: vacuolar membrane [PMID 34088313]
   part of: protein targeting to vacuolar membrane (input ATG8) [PMID 34088313]